Curated chemical-gene interactions, Comparative Toxicogenomics Database (part 2 of 2)
Organism: Rattus norvegicus

- the compound results in increased adenylate cyclase-activating G protein-coupled receptor signaling pathway, in Embryo, Mammalian, Muscle, Smooth, Vascular, Cell Line (PMID 16962941)
- the compound results in increased adenylate cyclase-activating G protein-coupled receptor signaling pathway, in Aorta, Thoracic, Muscle, Smooth, Vascular, Cells, Cultured (PMID 18055527)
- Guanosine 5'-O-(3-Thiotriphosphate) inhibits the reaction [the compound results in increased adenylate cyclase-activating G protein-coupled receptor signaling pathway], in Embryo, Mammalian, Muscle, Smooth, Vascular, Cell Line (PMID 16962941)
- Guanosine 5'-O-(3-Thiotriphosphate) inhibits the reaction [the compound results in increased adenylate cyclase-activating G protein-coupled receptor signaling pathway], in Aorta, Thoracic, Muscle, Smooth, Vascular, Cells, Cultured (PMID 18055527)
- Peroxynitrous Acid inhibits the reaction [Guanosine 5'-O-(3-Thiotriphosphate) inhibits the reaction [the compound results in increased adenylate cyclase-activating G protein-coupled receptor signaling pathway]], in Aorta, Thoracic, Muscle, Smooth, Vascular, Cells, Cultured (PMID 18055527)
- Peroxynitrous Acid promotes the reaction [the compound results in increased adenylate cyclase-activating G protein-coupled receptor signaling pathway], in Aorta, Thoracic, Muscle, Smooth, Vascular, Cells, Cultured (PMID 18055527)
- S-Nitroso-N-Acetylpenicillamine inhibits the reaction [Guanosine 5'-O-(3-Thiotriphosphate) inhibits the reaction [the compound results in increased adenylate cyclase-activating G protein-coupled receptor signaling pathway]], in Embryo, Mammalian, Muscle, Smooth, Vascular, Cell Line (PMID 16962941)
- S-Nitroso-N-Acetylpenicillamine promotes the reaction [the compound results in increased adenylate cyclase-activating G protein-coupled receptor signaling pathway], in Embryo, Mammalian, Muscle, Smooth, Vascular, Cell Line (PMID 16962941)
- the compound inhibits the reaction [Staurosporine results in increased apoptotic DNA fragmentation], in Heart Ventricles, Myocytes, Cardiac, Cells, Cultured (PMID 11093795)
- Propranolol inhibits the reaction [the compound inhibits the reaction [Staurosporine results in increased apoptotic DNA fragmentation]], in Heart Ventricles, Myocytes, Cardiac, Cells, Cultured (PMID 11093795)
- the compound inhibits the reaction [Okadaic Acid results in increased apoptotic process], in Myocytes, Cardiac, Cells, Cultured (PMID 11099166)
- the compound inhibits the reaction [Staurosporine results in increased apoptotic process], in Heart Ventricles, Myocytes, Cardiac, Cells, Cultured (PMID 11093795)
- the compound inhibits the reaction [Thymidine results in increased apoptotic process], in Muscle, Smooth, Vascular, Cells (PMID 12766480)
- the compound results in increased apoptotic process, in Mesangial Cells, Cells, Cultured (PMID 10374718)
- the compound results in increased apoptotic process, in Aorta, Thoracic, Myocytes, Smooth Muscle, Cells, Cultured (PMID 10946849)
- the compound results in increased apoptotic process, in Heart Ventricles, Myocytes, Cardiac, Cells, Cultured (PMID 9751683)
- Propranolol inhibits the reaction [the compound inhibits the reaction [Staurosporine results in increased apoptotic process]], in Heart Ventricles, Myocytes, Cardiac, Cells, Cultured (PMID 11093795)
- [3,3',4',5,6,7,8-heptamethoxyflavone co-treated with the compound] affects ATP metabolic process, in Neuroglia, Cell Line, Tumor, Intracellular Space (PMID 31195342)
- [[3,3',4',5,6,7,8-heptamethoxyflavone co-treated with the compound] affects ATP metabolic process] which results in increased abundance of Adenosine Triphosphate, in Neuroglia, Cell Line, Tumor, Intracellular Space (PMID 31195342)
- the compound affects ATP metabolic process, in Neuroglia, Cell Line, Tumor, Intracellular Space (PMID 31195342)
- [the compound affects ATP metabolic process] which results in increased abundance of Adenosine Triphosphate, in Neuroglia, Cell Line, Tumor, Intracellular Space (PMID 31195342)
- [Rolipram co-treated with the compound] affects ATP metabolic process, in Neuroglia, Cell Line, Tumor, Intracellular Space (PMID 31195342)
- [[Rolipram co-treated with the compound] affects ATP metabolic process] which results in increased abundance of Adenosine Triphosphate, in Neuroglia, Cell Line, Tumor, Intracellular Space (PMID 31195342)
- the compound promotes the reaction [Ouabain results in increased calcium-mediated signaling], in Mast Cells, Cells, Cultured (PMID 11516627)
- Atropine inhibits the reaction [Carbachol inhibits the reaction [the compound results in increased cAMP biosynthetic process]], in Cerebral Cortex (PMID 11835623)
- Atropine inhibits the reaction [O,O-diethyl O-3,5,6-trichloro-2-pyridyl phosphate inhibits the reaction [the compound results in increased cAMP biosynthetic process]], in Cerebral Cortex (PMID 11835623)
- Atropine inhibits the reaction [Oxotremorine inhibits the reaction [the compound results in increased cAMP biosynthetic process]], in Cerebral Cortex (PMID 11835623)
- Atropine inhibits the reaction [Paraoxon inhibits the reaction [the compound results in increased cAMP biosynthetic process]], in Cerebral Cortex (PMID 11835623)
- Carbachol inhibits the reaction [the compound results in increased cAMP biosynthetic process], in Cerebral Cortex (PMID 11835623)
- the compound results in increased cAMP biosynthetic process, in Skull, Osteoblasts, Cells, Cultured (PMID 26851681)
- the compound results in increased cAMP biosynthetic process, in Colon, Intestinal Mucosa (PMID 18187619)
- the compound results in increased cAMP biosynthetic process, in Cerebral Cortex (PMID 11835623)
- O,O-diethyl O-3,5,6-trichloro-2-pyridyl phosphate inhibits the reaction [the compound results in increased cAMP biosynthetic process], in Cerebral Cortex (PMID 11835623)
- Oxotremorine inhibits the reaction [the compound results in increased cAMP biosynthetic process], in Cerebral Cortex (PMID 11835623)
- Paraoxon inhibits the reaction [the compound results in increased cAMP biosynthetic process], in Cerebral Cortex (PMID 11835623)
- 1,1-dimethylbutyl-1-deoxy-Delta(9)-THC inhibits the reaction [[the compound affects cAMP metabolic process] which results in increased abundance of Cyclic AMP], in Brain, Neuroglia, Cell Line, Transformed (PMID 30529211)
- 1-(2,3-dichlorobenzoyl)-5-methoxy-2-methyl-(2-(mopholin-4-yl)ethyl)-1H-indole inhibits the reaction [3-(2-hydroxy-4-(1,1-dimethylheptyl)phenyl)-4-(3-hydroxypropyl)cyclohexanol inhibits the reaction [the compound results in increased cAMP metabolic process]], in HEK293 Cells (PMID 27927913)
- 1-(2,3-dichlorobenzoyl)-5-methoxy-2-methyl-(2-(mopholin-4-yl)ethyl)-1H-indole inhibits the reaction [3-(2-hydroxy-4-(1,1-dimethylheptyl)phenyl)-4-(3-hydroxypropyl)cyclohexanol inhibits the reaction [[the compound results in increased cAMP metabolic process] which results in increased abundance of Cyclic AMP]], in HEK293 Cells (PMID 27927913)
- 2',5'-dideoxyadenosine inhibits the reaction [[the compound affects cAMP metabolic process] which results in increased abundance of Cyclic AMP], in Myoblasts, Cardiac, Cell Line (PMID 35901927)
- 3-(1,1-dimethyl-heptyl)-1-hydroxy-9-methoxy-benzo(c)chromen-6-one inhibits the reaction [3-(2-hydroxy-4-(1,1-dimethylheptyl)phenyl)-4-(3-hydroxypropyl)cyclohexanol inhibits the reaction [the compound results in increased cAMP metabolic process]], in HEK293 Cells (PMID 27927913)
- 3-(1,1-dimethyl-heptyl)-1-hydroxy-9-methoxy-benzo(c)chromen-6-one inhibits the reaction [3-(2-hydroxy-4-(1,1-dimethylheptyl)phenyl)-4-(3-hydroxypropyl)cyclohexanol inhibits the reaction [[the compound results in increased cAMP metabolic process] which results in increased abundance of Cyclic AMP]], in HEK293 Cells (PMID 27927913)
- 3-(2-hydroxy-4-(1,1-dimethylheptyl)phenyl)-4-(3-hydroxypropyl)cyclohexanol inhibits the reaction [the compound results in increased cAMP metabolic process], in HEK293 Cells (PMID 27927913)
- 3-(2-hydroxy-4-(1,1-dimethylheptyl)phenyl)-4-(3-hydroxypropyl)cyclohexanol inhibits the reaction [[the compound results in increased cAMP metabolic process] which results in increased abundance of Cyclic AMP], in HEK293 Cells (PMID 27927913)
- caryophyllene inhibits the reaction [[the compound affects cAMP metabolic process] which results in increased abundance of Cyclic AMP], in Brain, Neuroglia, Cell Line, Transformed (PMID 30529211)
- the compound affects cAMP metabolic process, in Brain, Neuroglia, Cell Line, Transformed (PMID 30529211)
- the compound affects cAMP metabolic process, in Myoblasts, Cardiac, Cell Line (PMID 35901927)
- [the compound affects cAMP metabolic process] which results in increased abundance of Cyclic AMP, in Brain, Neuroglia, Cell Line, Transformed (PMID 30529211)
- [the compound affects cAMP metabolic process] which results in increased abundance of Cyclic AMP, in Myoblasts, Cardiac, Cell Line (PMID 35901927)
- the compound results in increased cAMP metabolic process, in HEK293 Cells (PMID 27927913)
- [the compound results in increased cAMP metabolic process] which results in increased abundance of Cyclic AMP, in HEK293 Cells (PMID 27927913)
- iodopravadoline inhibits the reaction [1,1-dimethylbutyl-1-deoxy-Delta(9)-THC inhibits the reaction [[the compound affects cAMP metabolic process] which results in increased abundance of Cyclic AMP]], in Brain, Neuroglia, Cell Line, Transformed (PMID 30529211)
- iodopravadoline inhibits the reaction [caryophyllene inhibits the reaction [[the compound affects cAMP metabolic process] which results in increased abundance of Cyclic AMP]], in Brain, Neuroglia, Cell Line, Transformed (PMID 30529211)
- N(6)-cyclopentyladenosine inhibits the reaction [[the compound affects cAMP metabolic process] which results in increased abundance of Cyclic AMP], in Myoblasts, Cardiac, Cell Line (PMID 35901927)
- 1-Methyl-3-isobutylxanthine promotes the reaction [the compound results in increased cAMP transport], in Insulin-Secreting Cells, Cell Line, Tumor (PMID 12153439)
- 1-Methyl-3-isobutylxanthine promotes the reaction [[the compound results in increased cAMP transport] which results in increased secretion of Cyclic AMP], in Insulin-Secreting Cells, Cell Line, Tumor (PMID 12153439)
- the compound results in increased cAMP transport, in Insulin-Secreting Cells, Cell Line, Tumor (PMID 12153439)
- the compound results in increased cAMP transport, in Vas Deferens (PMID 39151807)
- [the compound results in increased cAMP transport] which results in increased secretion of Cyclic AMP, in Insulin-Secreting Cells, Cell Line, Tumor (PMID 12153439)
- [the compound results in increased cAMP transport] which results in increased secretion of Cyclic AMP, in Vas Deferens, Extracellular Space (PMID 39151807)
- luzindole inhibits the reaction [Melatonin inhibits the reaction [the compound results in increased cAMP transport]], in Insulin-Secreting Cells, Cell Line, Tumor (PMID 12153439)
- luzindole inhibits the reaction [Melatonin inhibits the reaction [[the compound results in increased cAMP transport] which results in increased secretion of Cyclic AMP]], in Insulin-Secreting Cells, Cell Line, Tumor (PMID 12153439)
- Melatonin inhibits the reaction [the compound results in increased cAMP transport], in Insulin-Secreting Cells, Cell Line, Tumor (PMID 12153439)
- Melatonin inhibits the reaction [[the compound results in increased cAMP transport] which results in increased secretion of Cyclic AMP], in Insulin-Secreting Cells, Cell Line, Tumor (PMID 12153439)
- Probenecid inhibits the reaction [the compound results in increased cAMP transport], in Insulin-Secreting Cells, Cell Line, Tumor (PMID 12153439)
- Probenecid inhibits the reaction [[the compound results in increased cAMP transport] which results in increased secretion of Cyclic AMP], in Insulin-Secreting Cells, Cell Line, Tumor (PMID 12153439)
- verlukast inhibits the reaction [[the compound results in increased cAMP transport] which results in increased secretion of Cyclic AMP], in Vas Deferens, Extracellular Space (PMID 39151807)
- the compound affects cell death, in Cerebral Cortex, Cells, Cultured (PMID 16309709)
- the compound inhibits the reaction [lanthanum chloride results in increased cell death], in Brain, Astrocytes, Cells, Cultured (PMID 29264619)
- the compound inhibits the reaction [Levodopa results in increased cell death], in PC12 Cells (PMID 20670675)
- the compound promotes the reaction [Levodopa results in increased cell death], in PC12 Cells (PMID 20670675)
- the compound results in increased cell death, in PC12 Cells (PMID 20670675)
- the compound results in decreased cell population proliferation, in Mesangial Cells, Cells, Cultured (PMID 10374718)
- the compound results in increased cell population proliferation, in Chromaffin Cells, Cells, Cultured (PMID 10025577)
- the compound results in increased cell population proliferation, in Pituitary Gland, Tumor Cells, Cultured (PMID 1322274)
- Octreotide inhibits the reaction [the compound results in increased cell population proliferation], in Pituitary Gland, Tumor Cells, Cultured (PMID 1322274)
- Sirolimus inhibits the reaction [the compound results in increased cell population proliferation], in Chromaffin Cells, Cells, Cultured (PMID 10025577)
- the compound results in increased chemical synaptic transmission, in Raphe Nuclei, Neurons (PMID 15813995)
- the compound inhibits the reaction [Carbon Tetrachloride results in decreased cholesterol homeostasis], in Serum (PMID 27590029)
- the compound inhibits the reaction [[Carbon Tetrachloride results in decreased cholesterol homeostasis] which results in increased abundance of Cholesterol], in Serum (PMID 27590029)
- the compound affects estrogen metabolic process, in Plasma (PMID 37551828)
- [the compound affects estrogen metabolic process] which results in increased abundance of Estradiol, in Plasma (PMID 37551828)
- the compound affects estrous cycle, in Vagina (PMID 37551828)
- the compound inhibits the reaction [lappaconitine inhibits the reaction [4-Aminopyridine results in increased glutamate secretion]], in Cerebral Cortex, Synaptosomes (PMID 35643327)
- the compound inhibits the reaction [mancozeb results in decreased glutathione biosynthetic process], in Testis (PMID 29283200)
- the compound inhibits the reaction [mancozeb results in decreased glutathione biosynthetic process], in Epididymis (PMID 29283200)
- the compound inhibits the reaction [Carbon Tetrachloride affects glutathione metabolic process], in Liver (PMID 27590029)
- the compound inhibits the reaction [[Carbon Tetrachloride affects glutathione metabolic process] which results in decreased abundance of Glutathione], in Liver (PMID 27590029)
- the compound inhibits the reaction [lanthanum chloride results in decreased glycogen phosphorylase activity], in Brain, Astrocytes, Cells, Cultured (PMID 29264619)
- the compound inhibits the reaction [Ouabain results in increased histamine secretion mediated by immunoglobulin], in Mast Cells, Cells, Cultured (PMID 11516627)
- the compound inhibits the reaction [lanthanum chloride results in decreased lactate biosynthetic process], in Brain, Astrocytes, Cells, Cultured (PMID 29264619)
- the compound inhibits the reaction [mancozeb results in increased lipid catabolic process], in Testis (PMID 29283200)
- the compound inhibits the reaction [mancozeb results in increased lipid catabolic process], in Epididymis (PMID 29283200)
- the compound results in increased lipid catabolic process, in Adipocytes, Cells, Cultured (PMID 11160373)
- Testosterone promotes the reaction [the compound affects lipid catabolic process], in Adipocytes, Cells, Cultured (PMID 1846106)
- the compound inhibits the reaction [Carbon Tetrachloride results in increased lipid oxidation], in Liver (PMID 27590029)
- the compound inhibits the reaction [[Carbon Tetrachloride results in increased lipid oxidation] which results in increased abundance of Malondialdehyde], in Liver (PMID 27590029)
- the compound results in increased neuron differentiation, in PC12 Cells (PMID 22684629)
- the compound results in increased neuron projection, in PC12 Cells (PMID 22684629)
- HNRNPA1 mutant form inhibits the reaction [the compound results in increased neuron projection], in PC12 Cells (PMID 22684629)
- the compound results in increased positive regulation of adenylate cyclase activity, in Heart (PMID 20074626)
- the compound results in increased positive regulation of adenylate cyclase activity, in Liver (PMID 20074626)
- the compound results in increased positive regulation of adenylate cyclase activity, in Cerebellum (PMID 20074626)
- Dietary Fats inhibits the reaction [the compound results in increased positive regulation of adenylate cyclase activity], in Heart (PMID 20074626)
- the compound inhibits the reaction [Carbon Tetrachloride results in increased positive regulation of cellular extravasation], in Liver, Leukocytes (PMID 27590029)
- the compound results in increased positive regulation of CREB transcription factor activity, in PC12 Cells (PMID 17680988)
- N-(2-(4-bromocinnamylamino)ethyl)-5-isoquinolinesulfonamide inhibits the reaction [the compound results in increased positive regulation of CREB transcription factor activity], in PC12 Cells (PMID 17680988)
- the compound inhibits the reaction [Carbon Tetrachloride results in decreased positive regulation of glutathione peroxidase activity], in Liver (PMID 27590029)
- Budesonide inhibits the reaction [the compound results in increased positive regulation of insulin secretion involved in cellular response to glucose stimulus], in Insulin-Secreting Cells, Cell Line, Tumor (PMID 25851902)
- the compound results in increased positive regulation of insulin secretion involved in cellular response to glucose stimulus, in Insulin-Secreting Cells, Cell Line, Tumor (PMID 25851902)
- Dexamethasone inhibits the reaction [the compound results in increased positive regulation of insulin secretion involved in cellular response to glucose stimulus], in Insulin-Secreting Cells, Cell Line, Tumor (PMID 25851902)
- Fluticasone inhibits the reaction [the compound results in increased positive regulation of insulin secretion involved in cellular response to glucose stimulus], in Insulin-Secreting Cells, Cell Line, Tumor (PMID 25851902)
- Hydrocortisone inhibits the reaction [the compound results in increased positive regulation of insulin secretion involved in cellular response to glucose stimulus], in Insulin-Secreting Cells, Cell Line, Tumor (PMID 25851902)
- [the compound co-treated with Rolipram co-treated with Picrotoxin] results in increased positive regulation of long-term synaptic potentiation, in Hippocampus (PMID 35137321)
- [1-Methyl-3-isobutylxanthine co-treated with the compound] inhibits the reaction [rutecarpine results in increased positive regulation of potassium ion export across plasma membrane], in Colon, Intestinal Mucosa (PMID 18187619)
- [1-Methyl-3-isobutylxanthine co-treated with the compound] results in increased positive regulation of potassium ion export across plasma membrane, in Colon, Intestinal Mucosa (PMID 18187619)
- rutecarpine inhibits the reaction [[1-Methyl-3-isobutylxanthine co-treated with the compound] results in increased positive regulation of potassium ion export across plasma membrane], in Colon, Intestinal Mucosa (PMID 18187619)
- [Atrazine co-treated with the compound] results in increased positive regulation of progesterone secretion, in Granulosa Cells, Cells, Cultured (PMID 25253736)
- the compound results in increased positive regulation of protein kinase A signaling, in PC12 Cells (PMID 17680988)
- [Chlorpyrifos results in increased susceptibility to [the compound co-treated with Rolipram co-treated with Picrotoxin]] which results in increased positive regulation of translation, in Hippocampus (PMID 35137321)
- benzamil promotes the reaction [the compound results in decreased regulation of cell size], in Fetus, Lung, Epithelial Cells (PMID 8661497)
- the compound results in decreased regulation of cell size, in Fetus, Lung, Epithelial Cells (PMID 8661497)
- the compound inhibits the reaction [mancozeb results in decreased spermatogenesis], in Testis (PMID 29283200)
- the compound inhibits the reaction [mancozeb results in decreased sperm motility], in Epididymis (PMID 29283200)
- the compound inhibits the reaction [mancozeb results in decreased superoxide dismutase activity], in Testis (PMID 29283200)
- the compound inhibits the reaction [mancozeb results in decreased superoxide dismutase activity], in Epididymis (PMID 29283200)
- the compound inhibits the reaction [mancozeb results in decreased testosterone 17-beta-dehydrogenase (NADP+) activity], in Testis (PMID 29283200)
- the compound results in increased testosterone 17-beta-dehydrogenase (NADP+) activity, in Testis (PMID 29283200)
- the compound affects testosterone biosynthetic process, in Plasma (PMID 37551828)
- [the compound affects testosterone biosynthetic process] which results in increased abundance of Testosterone, in Plasma (PMID 37551828)
- the compound inhibits the reaction [mancozeb results in decreased testosterone biosynthetic process], in Serum (PMID 29283200)
- the compound results in increased testosterone biosynthetic process, in Serum (PMID 29283200)
- [1-Methyl-3-isobutylxanthine co-treated with the compound] inhibits the reaction [rutecarpine results in increased transepithelial chloride transport], in Colon, Intestinal Mucosa (PMID 18187619)
- [1-Methyl-3-isobutylxanthine co-treated with the compound] results in increased transepithelial chloride transport, in Colon, Intestinal Mucosa (PMID 18187619)
- Bumetanide inhibits the reaction [[1-Methyl-3-isobutylxanthine co-treated with the compound] results in increased transepithelial chloride transport], in Colon, Intestinal Mucosa (PMID 18187619)
- the compound inhibits the reaction [Indomethacin inhibits the reaction [rutecarpine results in increased transepithelial chloride transport]], in Colon, Intestinal Mucosa (PMID 18187619)
- the compound promotes the reaction [rutecarpine results in increased transepithelial chloride transport], in Colon, Intestinal Mucosa (PMID 18187619)
- the compound results in increased transepithelial chloride transport, in Colon, Intestinal Mucosa (PMID 18187619)
- rutecarpine inhibits the reaction [[1-Methyl-3-isobutylxanthine co-treated with the compound] results in increased transepithelial chloride transport], in Colon, Intestinal Mucosa (PMID 18187619)
- the compound inhibits the reaction [Carbon Tetrachloride results in decreased triglyceride homeostasis], in Serum (PMID 27590029)
- the compound inhibits the reaction [[Carbon Tetrachloride results in decreased triglyceride homeostasis] which results in increased abundance of Triglycerides], in Serum (PMID 27590029)
- the compound inhibits the reaction [Norepinephrine results in increased vasoconstriction], in Mesentery, Mesenteric Arteries (PMID 10409153)
- the compound inhibits the reaction [Potassium Chloride results in increased vasoconstriction], in Mesentery, Mesenteric Arteries (PMID 10409153)
- the compound results in decreased vasoconstriction, in Kidney, Arteries (PMID 9647448)
- the compound results in increased vasodilation, in Iris (PMID 9457653)
- the compound results in increased vasodilation, in Coronary Vessels (PMID 7586449)
- Isoflurane inhibits the reaction [the compound results in increased vasodilation], in Coronary Vessels (PMID 7586449)

Compound: Colforsin (MeSH D005576)
